One subsystem of Nogales2020 - Genome-scale metabolic network of Pseudomonas putida (iJN1462) (BioModels BIOMD0000001093), a genome-scale metabolic model of Pseudomonas putida: 75 reactions and 63 genes.
The model assigns no subsystems; reactions are grouped by the KEGG pathway of their KEGG reaction, so a group may be only a fragment of its pathway.

reaction | equation | compartment | EC | gene rule | PMID
Ap4A hydrolase | P1,P4-Bis(5'-adenosyl) tetraphosphate + H2O => 2 ADP + 2 H+ | cytosol | 3.6.1.41 | apaH | -
Carbamate kinase | ATP + CO2 + Ammonium <=> ADP + Carbamoyl phosphate + 2 H+ | cytosol | 2.7.2.2 | arcC | -
Glutamine phosphoribosyldiphosphate amidotransferase | L-Glutamine + H2O + 5-Phospho-alpha-D-ribose 1-diphosphate => L-Glutamate + Diphosphate + 5-Phospho-beta-D-ribosylamine | cytosol | 2.4.2.14 | purF | -
Phosphoribosylamine---glycine ligase | ATP + Glycine + 5-Phospho-beta-D-ribosylamine => ADP + N1-(5-Phospho-D-ribosyl)glycinamide + 2 H+ + Phosphate | cytosol | 6.3.4.13 | purD | -
Phosphoribosylglycinamide formyltransferase | 10-Formyltetrahydrofolate + N1-(5-Phospho-D-ribosyl)glycinamide <=> N2-Formyl-N1-(5-phospho-D-ribosyl)glycinamide + H+ + 5,6,7,8-Tetrahydrofolate | cytosol | 2.1.2.2 | purN | -
Phosphoribosylaminoimidazolecarboxamide formyltransferase | 10-Formyltetrahydrofolate + 5-Amino-1-(5-Phospho-D-ribosyl)imidazole-4-carboxamide <=> 5-Formamido-1-(5-phospho-D-ribosyl)imidazole-4-carboxamide + 5,6,7,8-Tetrahydrofolate | cytosol | 2.1.2.3 | purH | -
IMP cyclohydrolase | H2O + IMP <=> 5-Formamido-1-(5-phospho-D-ribosyl)imidazole-4-carboxamide | cytosol | 2.1.2.3, 3.5.4.10 | purH | -
GTP diphosphokinase | ATP + GTP => AMP + Guanosine 3'-diphosphate 5'-triphosphate + H+ | cytosol | 2.7.6.5 | relA | -
Guanosine-5'-triphosphate,3'-diphosphate diphosphatase | Guanosine 3'-diphosphate 5'-triphosphate + H2O => H+ + Phosphate + Guanosine 3',5'-bis(diphosphate) | cytosol | 3.6.1.40, 3.6.1.11 | ppx | -
Guanosine-3',5'-bis(diphosphate) 3'-diphosphatase | H2O + Guanosine 3',5'-bis(diphosphate) => GDP + Diphosphate | cytosol | 3.1.7.2 | spoT | -
Guanylate cyclase | GTP => 3',5'-Cyclic GMP + Diphosphate | cytosol | 4.6.1.2, 4.6.1.1 | PP_4405 or PP_0165 or PP_3581 or PP_1494 or PP_0129 or TpbB | -
3',5'-cyclic-nucleotide phosphodiesterase | 3',5'-Cyclic GMP + H2O => GMP + H+ | cytosol | 3.1.4.35, 3.1.4.17 | yegE or PP_1144 or PP_3435 or PP_0914 | -
Guanylate kinase (GMP:ATP) | ATP + GMP <=> ADP + GDP | cytosol | 2.7.4.8 | gmk | -
5'-nucleotidase (GMP) | GMP + H2O => Guanosine + Phosphate | cytosol | 3.1.3.5 | surE | -
Ribosylpyrimidine nucleosidase | Guanosine + H2O => Guanine + D-Ribose | cytosol | 3.2.2.8, 3.2.2.1 | Nuh | -
Guanine deaminase | Guanine + H2O + H+ => Ammonium + Xanthine | cytosol | 3.5.4.3 | guaD | -
Xanthine dehydrogenase | H2O + NAD+ + Xanthine => H+ + NADH + Urate | cytosol | 1.17.1.4 | xdhA and xdhB | -
Xanthine phosphoribosyltransferase | 5-Phospho-alpha-D-ribose 1-diphosphate + Xanthine => Diphosphate + Xanthosine 5'-phosphate | cytosol | 2.4.2.8, 2.4.2.22 | PP_0747 or PP_5256 | -
GMP synthase | ATP + L-Glutamine + H2O + Xanthosine 5'-phosphate => AMP + L-Glutamate + GMP + 2 H+ + Diphosphate | cytosol | 6.3.5.2 | guaA | -
5'-nucleotidase (XMP) | H2O + Xanthosine 5'-phosphate => Phosphate + Xanthosine | cytosol | 3.1.3.5 | surE | -
Xanthosine hydrolase | H2O + Xanthosine => D-Ribose + Xanthine | cytosol | 3.2.2.1 | Nuh | -
Guanine phosphoribosyltransferase | Guanine + 5-Phospho-alpha-D-ribose 1-diphosphate => GMP + Diphosphate | cytosol | 2.4.2.8, 2.4.2.7, 2.4.2.22 | PP_0747 | -
Nucleoside-diphosphate kinase (ATP:GDP) | ATP + GDP <=> ADP + GTP | cytosol | 2.7.4.6 | ndk or adk | -
5'-nucleotidase (XMP) | H2O + Xanthosine 5'-phosphate => Phosphate + Xanthosine | periplasm | 3.1.3.5 | ushA | -
5'-nucleotidase (IMP) | H2O + IMP => Inosine + Phosphate | periplasm | 3.1.3.5, 3.1.3.99 | ushA and ushA | -
5'-nucleotidase (dAMP) | DAMP + H2O => Deoxyadenosine + Phosphate | cytosol | 3.1.3.5, 3.1.3.89 | surE | -
Deoxyadenosine deaminase | Deoxyadenosine + H2O + H+ => Deoxyinosine + Ammonium | cytosol | 3.5.4.4 | PP_0591 | -
5'-nucleotidase (dAMP) | DAMP + H2O => Deoxyadenosine + Phosphate | periplasm | 3.1.3.5, 3.1.3.89 | ushA | -
5'-nucleotidase (AMP) | AMP + H2O => Adenosine + Phosphate | cytosol | 3.1.3.5 | surE | -
Adenosine deaminase | Adenosine + H2O + H+ => Inosine + Ammonium | cytosol | 3.5.4.4 | PP_0591 | -
Inosine hydrolase | H2O + Inosine => Hypoxanthine + D-Ribose | cytosol | 3.2.2.8, 3.2.2.2, 3.2.2.1 | Nuh | -
Hypoxanthine dehydrogenase | H2O + Hypoxanthine + NAD+ => H+ + NADH + Xanthine | cytosol | 1.17.1.4 | xdhA and xdhB | -
Hypoxanthine phosphoribosyltransferase (Hypoxanthine) | Hypoxanthine + 5-Phospho-alpha-D-ribose 1-diphosphate => IMP + Diphosphate | cytosol | 2.4.2.8 | PP_0747 | -
IMP dehydrogenase | H2O + IMP + NAD+ => H+ + NADH + Xanthosine 5'-phosphate | cytosol | 1.1.1.205 | guaB | -
5'-nucleotidase (IMP) | H2O + IMP => Inosine + Phosphate | cytosol | 3.1.3.5, 3.1.3.99 | surE | -
Adenylosuccinate synthase | L-Aspartate + GTP + IMP => N6-(1,2-Dicarboxyethyl)-AMP + GDP + 2 H+ + Phosphate | cytosol | 6.3.4.4 | purA | -
Adenylsuccinate lyase | N6-(1,2-Dicarboxyethyl)-AMP <=> AMP + Fumarate | cytosol | 4.3.2.2 | purB | -
Adenylosuccinate lyase | (S)-2-[5-Amino-1-(5-phospho-D-ribosyl)imidazole-4-carboxamido]succinate <=> 5-Amino-1-(5-Phospho-D-ribosyl)imidazole-4-carboxamide + Fumarate | cytosol | 4.3.2.2 | purB | -
Adenosine kinase | Adenosine + ATP => ADP + AMP + H+ | cytosol | 2.7.1.74, 2.7.1.20 | adk | -
Adenosine hydrolase | Adenosine + H2O => Adenine + D-Ribose | cytosol | 3.2.2.8, 3.2.2.7, 3.2.2.1 | Nuh | -
Adenine deaminase | Adenine + H2O + H+ => Hypoxanthine + Ammonium | cytosol | 3.5.4.2 | PP_0591 | -
Adenine phosphoribosyltransferase | Adenine + 5-Phospho-alpha-D-ribose 1-diphosphate => AMP + Diphosphate | cytosol | 2.4.2.8, 2.4.2.7 | apt | -
5'-nucleotidase (AMP) | AMP + H2O => Adenosine + Phosphate | periplasm | 3.1.3.5 | ushA | -
5'-nucleotidase (dGMP) | DGMP + H2O => Deoxyguanosine + Phosphate | periplasm | 3.1.3.5, 3.1.3.89 | ushA | -
5'-nucleotidase (GMP) | GMP + H2O => Guanosine + Phosphate | periplasm | 3.1.3.5 | ushA | -
Nucleoside-triphosphatase (ATP) | ATP + H2O => ADP + H+ + Phosphate | cytosol | 3.6.1.5, 3.6.3.34, 3.6.3.20, 3.6.3.53, 3.6.3.8, 3.6.3.32, 3.6.4.12, 3.6.3.48, 3.6.3.40, 3.6.3.9, 3.6.3.23, 3.6.3.22, 3.6.3.54, 3.6.3.1, 3.6.1.8, 3.6.3.29, 3.6.3.17, 3.6.3.50, 3.6.3.39, 3.6.3.19, 3.6.3.4, 3.6.3.35, 3.6.3.16, 3.6.4.4, 3.6.3.37, 3.6.4.8, 3.6.3.31, 3.6.3.6, 3.6.4.5, 3.6.3.52, 3.6.3.2, 3.6.3.14, 3.6.3.51, 3.6.3.25, 3.6.3.38, 3.6.3.33, 3.6.3.43, 3.6.4.10, 3.6.4.13, 3.6.3.3, 3.6.3.10, 3.6.3.24, 3.6.3.44, 3.6.3.15, 3.6.3.5, 3.6.1.3, 3.6.1.15, 3.6.4.2, 3.6.4.3, 3.6.3.42, 3.6.3.11, 3.6.3.28, 3.6.3.30, 3.6.4.1, 3.6.4.11, 3.6.3.47, 3.6.4.6, 3.6.3.36, 3.6.3.21, 3.6.3.12, 3.6.3.18, 3.6.3.26, 3.6.3.27, 3.6.3.7, 3.6.4.9, 3.6.4.7, 3.6.3.46, 3.6.3.41, 3.6.3.49 | rsgA | -
Nucleoside-triphosphatase (ITP) | H2O + ITP => H+ + IDP + Phosphate | cytosol | 3.6.1.5 | rsgA | -
Nucleoside-triphosphatase (GTP) | GTP + H2O => GDP + H+ + Phosphate | cytosol | 3.6.1.5, 3.6.5.5, 3.6.1.15, 3.6.5.3, 3.6.5.1, 3.6.5.2, 3.6.5.6, 3.6.5.4 | rsgA or zinU or hflX | -
Nucleoside triphosphate pyrophosphorylase (ditp) | DITP(4-) + H2O => DIMP C10H12N4O7P + H+ + Diphosphate | cytosol | 3.6.1.66, 3.6.1.- | rdgB | -
Nucleoside triphosphate pyrophosphorylase (xtp) | H2O + XTP => H+ + Diphosphate + Xanthosine 5'-phosphate | cytosol | 3.6.1.66, 3.6.1.- | rdgB | -
Nucleoside triphosphate pyrophosphorylase (gtp) | GTP + H2O => GMP + H+ + Diphosphate | cytosol | 3.6.1.8, 3.6.1.-, 3.6.1.9 | mazG | -
Nucleoside triphosphate pyrophosphorylase (atp) | ATP + H2O => AMP + H+ + Diphosphate | cytosol | 3.6.1.8, 3.6.1.9 | mazG | -
Nucleoside triphosphate pyrophosphorylase (itp) | H2O + ITP => H+ + IMP + Diphosphate | cytosol | 3.6.1.8, 3.6.1.-, 3.6.1.9 | rdgB | -
Phosphoribosylaminoimidazolesuccinocarboxamide synthase | 5-amino-1-(5-phospho-D-ribosyl)imidazole-4-carboxylate + L-Aspartate + ATP => (S)-2-[5-Amino-1-(5-phospho-D-ribosyl)imidazole-4-carboxamido]succinate + ADP + H+ + Phosphate | cytosol | 6.3.2.6 | purC | -
Pyruvate kinase | ADP + H+ + Phosphoenolpyruvate => ATP + Pyruvate | cytosol | 2.7.1.40 | pyk or pykA | -
Ribonucleoside-diphosphate reductase (ADP) | ADP + Reduced thioredoxin => DADP + H2O + Oxidized thioredoxin | cytosol | 1.17.4.1 | ((nrdB and nrdA) and trxA) or ((nrdB and nrdA) and trx) or ((nrdB and nrdA) and trxC) | -
Nucleoside-diphosphate kinase (ATP:dADP) | ATP + DADP <=> ADP + DATP | cytosol | 2.7.4.6 | ndk or adk | -
Deoxyadenylate kinase | ATP + DAMP <=> ADP + DADP | cytosol | 2.7.4.11, 2.7.4.13, 2.7.4.3 | adk | -
Ribonucleoside-diphosphate reductase (GDP) | GDP + Reduced thioredoxin => DGDP + H2O + Oxidized thioredoxin | cytosol | 1.17.4.1 | ((nrdB and nrdA) and trxA) or ((nrdB and nrdA) and trx) or ((nrdB and nrdA) and trxC) | -
Nucleoside-diphosphate kinase (ATP:dGDP) | ATP + DGDP <=> ADP + DGTP | cytosol | 2.7.4.6 | ndk or adk | -
Nucleoside triphosphate pyrophosphorylase (dgtp) | DGTP + H2O => DGMP + H+ + Diphosphate | cytosol | 3.6.1.-, 3.6.1.19, 3.6.1.9 | mazG | -
5'-nucleotidase (dGMP) | DGMP + H2O => Deoxyguanosine + Phosphate | cytosol | 3.1.3.5, 3.1.3.89 | surE | -
Deoxyguanylate kinase (dGMP:ATP) | ATP + DGMP <=> ADP + DGDP | cytosol | 2.7.4.13, 2.7.4.12, 2.7.4.8 | gmk | -
DGTP:pyruvate 2-O-phosphotransferase, cytosol | DGDP + H+ + Phosphoenolpyruvate => DGTP + Pyruvate | cytosol | 2.7.1.40 | pykA or pyk | -
Nucleoside triphosphate tripolyhydrolase | DGTP + H2O => Deoxyguanosine + Inorganic triphosphate | cytosol | 3.1.5.1 | dgt | -
Sulfate adenylyltransferase | ATP + H+ + Sulfate => Adenosine 5'-phosphosulfate + Diphosphate | cytosol | 2.7.7.4 | cysD and cysNC | -
Adenylyl-sulfate kinase | Adenosine 5'-phosphosulfate + ATP => ADP + H+ + 3'-Phosphoadenylyl sulfate | cytosol | 2.7.1.25 | cysD and cysNC | -
Ureidoglycolate hydrolase | H2O + 2 H+ + (-)-Ureidoglycolate => CO2 + Glyoxylate + 2 Ammonium | cytosol | 3.5.3.19, 3.5.1.116 | allA | -
Urease | H2O + 2 H+ + Urea => CO2 + 2 Ammonium | cytosol | 3.5.1.5 | ureA and ureB and ureC and ureD and ureE and ureF and ureG and ureJ | -
Phosphoribosylaminoimidazolesuccinocarboxamide synthase | 5-amino-1-(5-phospho-D-ribosyl)imidazole-4-carboxylate + L-Aspartate + ATP => (S)-2-[5-Amino-1-(5-phospho-D-ribosyl)imidazole-4-carboxamido]succinate + ADP + H+ + Phosphate | cytosol | 6.3.2.6 | purC | -
Adenylate kinase | AMP + ATP <=> 2 ADP | cytosol | 2.7.4.3 | adk | -
Adenylate cyclase | ATP => CAMP + Diphosphate | cytosol | 4.6.1.1 | cyaA | -
3',5'-cyclic-nucleotide phosphodiesterase | CAMP + H2O => AMP + H+ | cytosol | 3.1.4.53, 3.1.4.17 | - | -
Phosphoribosylaminoimidazole carboxylase (mutase rxn) | 5-amino-1-(5-phospho-D-ribosyl)imidazole-4-carboxylate <=> 5-phosphoribosyl-5-carboxyaminoimidazole | cytosol | 5.4.99.18 | purE | -
ATP maintenance requirement | ATP + H2O => ADP + H+ + Phosphate | cytosol | 3.6.1.5, 3.6.3.34, 3.6.3.20, 3.6.3.53, 3.6.3.8, 3.6.3.32, 3.6.4.12, 3.6.3.48, 3.6.3.40, 3.6.3.9, 3.6.3.23, 3.6.3.22, 3.6.3.54, 3.6.3.1, 3.6.1.8, 3.6.3.29, 3.6.3.17, 3.6.3.50, 3.6.3.39, 3.6.3.19, 3.6.3.4, 3.6.3.35, 3.6.3.16, 3.6.4.4, 3.6.3.37, 3.6.4.8, 3.6.3.31, 3.6.3.6, 3.6.4.5, 3.6.3.52, 3.6.3.2, 3.6.3.14, 3.6.3.51, 3.6.3.25, 3.6.3.38, 3.6.3.33, 3.6.3.43, 3.6.4.10, 3.6.4.13, 3.6.3.3, 3.6.3.10, 3.6.3.24, 3.6.3.44, 3.6.3.15, 3.6.3.5, 3.6.1.3, 3.6.1.15, 3.6.4.2, 3.6.4.3, 3.6.3.42, 3.6.3.11, 3.6.3.28, 3.6.3.30, 3.6.4.1, 3.6.4.11, 3.6.3.47, 3.6.4.6, 3.6.3.36, 3.6.3.21, 3.6.3.12, 3.6.3.18, 3.6.3.26, 3.6.3.27, 3.6.3.7, 3.6.4.9, 3.6.4.7, 3.6.3.46, 3.6.3.41, 3.6.3.49 | - | -

Subsystem: Purine metabolism